SynGO synapse annotation of Tln2
Organism: Rattus norvegicus
Type: Gene Ontology causal activity model
Rationale: "An antibody directed to the 28aa-tail was generated and used together with an antibody that recognizes both talin 1 and 2 to compare, by immunofluorescence, the distribution of the two antigens in frozen sections of rat brain stem. Immunoreactivity for the 28aa-tail (and therefore for PtdInsPKIγ-90) partially co-localized with a pool of talin at a variety of synapses (Fig. 3a, b), consistent with their interaction. Furthermore, a substantial amount of talin, but not of control synaptic proteins, was detected in PtdInsPKIγ-90 immunoprecipitates (Fig. 3c). Conversely, a PtdInsPKIγ-90 immunoreactive band and PtdIns(4,5)P2-synthesizing activity was specifically co-precipitated by talin antibodies (Fig. 3d, e)." "The localization of talin in the central nervous system has not been detected previously. The high similarity of talin 1 and 2 (ref. 24) (see also Supplementary Information) prevented us, so far, from analysing separately the two proteins with isoform-specific antibodies. However, the selective identification of talin 2 peptides in the rat brain material retained by immobilized 28aa-tail (see above), and the presence in brain of only low levels of talin 1 messenger RNA relative to other tissues24, raises the possibility that talin in the brain may be represented primarily by talin 2.". Experimental description: Figure 3 legend: "An antibody directed to the 28aa-tail was generated and used together with an antibody that recognizes both talin 1 and 2 to compare, by immunofluorescence, the distribution of the two antigens in frozen sections of rat brain stem" Antibody: anti-talin clone 8d4 (Sigma)
Gene products: Tln2

Annotated activities:
1. activity of Tln2 [confocal microscopy, direct assay, immunodetection assay: PMID 12422219]
   occurs in: presynapse [PMID 12422219]